Reaction: cis,cis-muconate = mucolactone
Not balanced or not checked.
Compounds:
- cis,cis-muconate (MNXM1371012; chebi:32379), C6H4O4, charge -2, SMILES O=C([O-])/C=C\C=C/C(=O)[O-]
- mucolactone (MNXM726705; seedM:cpd16737)

The same reaction in each source database:
- ModelSEED: H+ + cis,cis-Muconate = mucolactone

Names: muconate cycloisomerase; MUCCYCI
EC numbers: 5.5.1.1 (muconate cycloisomerase)
Source identifiers: ModelSEED rxn12678
MetaNetX MNXR145735
